# Plasma membrane
Organism: Homo sapiens
Source: HPA subcellular, main location

Members (771):
1. AADAT, AAK1, ABCA1, ABCB1, ABCC1, ABCC3, ABCC4, ABCC6, ABCG2, ACP4, ADA, ADAM12, ADAM28, ADAM33, ADAMTS1, ADAMTS2, ADCY7, ADCY9, ADD1, ADD3, ADGRA2, ADGRB2, ADGRD1, ADGRE5, ADGRG7, ADGRL2, ADORA1, ADPRHL1, ADRA1B, ADRB2, AFM, ALK, ALPG, ALPI, ALPP, AMER2, ANK3, ANKRA2, ANKRD13A, ANKRD30BL, ANKRD35, ANO1, ANO10, ANO2, ANPEP, ANXA13, ANXA2, ANXA3, AP2M1, APBB1
2. APC, APMAP, APOBR, APOD, AQP1, AQP10, AQP11, AQP3, AQP4, AQP5, ARAF, ARHGAP15, ARHGAP19, ARHGAP33, ARHGAP9, ARHGEF11, ARHGEF15, ARHGEF26, ARL4C, ARL9, ARMH4, ARRDC4, ASB5, ATP13A5, ATP1B3, ATP2B1, ATP4B, ATP6V1D, ATP8A2, ATP8B2, ATXN10, AXL, B3GALT2, BACE1, BAIAP2L1, BASP1, BIN2, BLNK, BMX, BTN2A1, C11orf42, C16orf74, C1QBP, C1orf54, C20orf141, C2CD2L, C8A, CA14, CA9, CACNA1E
3. CACNA1I, CADM1, CADM4, CALCRL, CALHM4, CASKIN2, CAV3, CAVIN1, CAVIN2, CAVIN3, CCDC136, CCDC15, CCDC154, CCDC168, CCDC24, CCDC28A, CCDC62, CCDC69, CCN5, CCNYL1, CCR2, CCR3, CCR4, CCR9, CD109, CD163, CD180, CD2, CD200R1, CD226, CD248, CD28, CD2AP, CD300A, CD300LB, CD33, CD38, CD4, CD44, CD46, CD47, CD48, CD79B, CD81, CD84, CD86, CD8A, CD8B, CD9, CD99L2
4. CDC42EP1, CDH13, CDH2, CDH26, CDH4, CDH5, CDH8, CDRT15, CEACAM5, CEACAM7, CELSR1, CEMIP2, CFAP97D1, CFL1, CFL2, CHRM2, CHRM3, CHRNA1, CHRNA2, CHRND, CLCA4, CLDN19, CLDN4, CLEC2A, CLEC4F, CLIC5, CMKLR2, CMTM7, CNP, CNR1, COL17A1, COL4A5, COL5A3, COLQ, COQ7, CORIN, CPZ, CR1, CRHR2, CRK, CRLF2, CRYBG3, CSF1, CSMD3, CSPG4, CST6, CTNNB1, CTNND1, CX3CL1, CX3CR1
5. CXCR2, CYBC1, CYBRD1, CYTH4, DAGLB, DCHS1, DCT, DDIT4L, DDR1, DENND6B, DGKB, DGKH, DHDDS, DISP1, DLG2, DLL1, DOK2, DOK3, DRD1, DRD4, DSC2, DSEL, DSTN, DUS1L, EDIL3, EDNRB, EFNB1, EFR3B, EHBP1, EHD1, EHD2, EHD3, EHD4, ELAPOR1, ELN, ENC1, ENG, ENOX1, EPB41L1, EPB41L2, EPB41L4A, EPB41L5, EPCAM, EPHB2, EPOR, EPS8, ERBB2, ERBB3, ERC1, ERMN
6. EVA1B, EVI2B, EZR, F2RL1, F2RL3, FAM171A1, FAS, FBLN2, FBLN5, FBLN7, FBXL2, FCAR, FCGBP, FCGR2A, FCGR2C, FER1L5, FER1L6, FFAR1, FFAR4, FGD5, FGR, FILIP1L, FKBP2, FLNB, FLOT2, FLRT3, FLT1, FNBP1, FRMD7, FSD1L, FUT2, FYB1, FYN, FZD1, FZD4, FZD6, GAB1, GAB2, GABRA1, GABRA2, GABRA3, GABRA5, GABRG1, GAGE1, GAGE10, GAGE12B, GAGE12F, GAGE12G, GAGE12H, GAGE12J
7. GAGE13, GAGE2A, GAGE2E, GALNT10, GALNT12, GALR1, GAP43, GAPT, GAPVD1, GAS2L1, GAS7, GFRA2, GFRA3, GJC1, GLP2R, GNB1, GNB2, GNB3, GNB4, GNG2, GP6, GPC3, GPC4, GPR148, GPR156, GPR160, GPR174, GPR183, GPR20, GPR50, GPRIN1, GRAMD1A, GRID2IP, GRIK1, GRIK5, GRPR, GUCA1A, GUK1, GYPC, HAS1, HCRTR2, HFE, HLA-A, HPS4, HRH1, HSH2D, HSP90AB1, HTR1B, HTR7, HTRA1
8. ICAM1, ICAM2, ICOS, IFIT5, IFITM5, IFNGR1, IFRD1, IL12RB1, IL12RB2, IL1RAPL2, IL1RL1, IL2RG, IL4R, IL6ST, IL7R, ILDR2, ISLR, ITGA2B, ITGA3, ITGA4, ITGA7, ITGA8, ITGB2, ITGB3, ITSN1, IYD, JAM2, JAML, JMJD4, KANK1, KANK3, KCNB2, KCNE3, KCNG4, KCNH8, KCNJ15, KCNK7, KCNK9, KCNT1, KDF1, KIF19, KIF21B, KISS1R, KIT, KLHDC7B, KLK7, KLRC1, KLRC2, KLRF1, KLRK1
9. KPLCE, KPTN, LAIR1, LAT, LAT2, LCP1, LCTL, LEMD1, LENG1, LGALS4, LGALS8, LGR6, LHCGR, LHFPL2, LILRA6, LILRB3, LINGO1, LIPI, LIPJ, LMOD2, LOXHD1, LPAR3, LPAR4, LPAR6, LRCH2, LRFN2, LRP1, LRP11, LRRC26, LRRC46, LRRC69, LRRIQ3, LSMEM2, LTB4R2, LY9, LYN, LZTS1, MAP4K1, MAPK8IP1, MARCKS, MARK2, MAS1L, MAT2B, MBP, MC5R, MCAM, MCEMP1, MDGA1, MEFV, MEGF10
10. MERTK, MET, MFSD1, MLKL, MMP25, MPL, MPP1, MR1, MRGPRF, MS4A1, MS4A15, MSN, MTM1, MUC1, MYL4, MYO1B, MYO1G, MYO5B, MYO9A, NAPG, NCAM1, NCS1, NECTIN4, NF2, NHERF2, NID2, NLGN1, NMUR2, NOS1, NPFFR2, NPTN, NRXN1, NT5E, NTNG1, NTRK2, NTSR1, OCA2, OCM, OCM2, OPRK1, OR10P1, OR13C2, OR13C5, OR13C9, OR2C3, OR6B2, OR6B3, OSBPL6, OSR2, OTOP2
11. OXGR1, PACS1, PALM2AKAP2, PANX1, PANX2, PAQR8, PARD6G, PARP6, PCBD2, PCDHA1, PCDHA5, PCDHB11, PCDHB12, PCDHB4, PCDHB5, PCDHGA11, PCDHGB3, PCDHGC3, PCLO, PCMTD1, PDCD7, PDE3A, PDE4A, PDLIM5, PDPN, PHACTR1, PI3, PI4K2A, PIEZO2, PIGW, PIK3C2G, PIK3CG, PITPNM3, PKD2L1, PKD2L2, PKN1, PLA2G6, PLAUR, PLCB1, PLCD3, PLD1, PLEKHG3, PLEKHN1, PLPP1, PLPP2, PLPPR5, PLS1, PLXNA4, PPEF1, PPFIBP1
12. PPP1R16A, PPP1R16B, PPP1R18, PPP1R9A, PPP3R1, PPP3R2, PRIMA1, PRKD1, PROM1, PRR32, PRRT2, PRRT3, PSCA, PSD2, PSTPIP2, PTAFR, PTCH2, PTK7, PTPN12, PTPRB, PTPRCAP, PTPRG, PTPRM, PTX3, PXDC1, RAB25, RAB43, RAI2, RALA, RAMP3, RASGRP2, RDX, RECK, REPS1, RFTN2, RGS3, RGS9BP, RHEX, RHOBTB2, RHOJ, RHOXF2, RHOXF2B, ROBO1, ROBO3, ROBO4, RRAD, RYR2, SAMSN1, SASH3, SAXO4
13. SCEL, SCIN, SCN5A, SCN7A, SCN8A, SCNN1G, SCUBE3, SDC2, SEMA6D, SERINC2, SH3D21, SH3PXD2B, SHANK1, SHARPIN, SIGLEC7, SIPA1L1, SIPA1L3, SLC13A3, SLC14A1, SLC16A2, SLC16A3, SLC16A7, SLC19A1, SLC1A5, SLC1A6, SLC20A1, SLC24A2, SLC24A4, SLC26A6, SLC27A1, SLC28A1, SLC2A1, SLC2A12, SLC2A14, SLC2A3, SLC2A5, SLC30A1, SLC31A2, SLC34A2, SLC35F5, SLC35G2, SLC38A2, SLC39A2, SLC41A3, SLC45A4, SLC4A4, SLC4A7, SLC4A8, SLC5A12, SLC5A3
14. SLC5A6, SLC67A1, SLC7A2, SLC9A1, SLC9A3, SLC9C2, SLCO1A2, SLCO1B1, SLCO1B3, SLCO4C1, SLCO5A1, SLIT1, SLITRK6, SMAGP, SMCO3, SMOC1, SMPX, SNAP23, SNAP25, SNTG2, SNX9, SPINK13, SPN, SPTLC2, SRPRB, SRRM3, SSH1, SSTR5, STAMBPL1, STARD4, STK10, STOML3, STX4, STXBP4, STYK1, SUSD2, SUSD6, SVIL, SWAP70, SYNC, TACR2, TACSTD2, TAS1R3, TASP1, TBC1D10A, TBC1D30, TBC1D9B, TBXA2R, TEC, TEK
15. TEX13C, TGFBR1, TGFBR2, THBS2, TIMD4, TLR10, TLR2, TM4SF18, TM4SF4, TMC5, TMED8, TMEM139, TMEM183A, TMEM218, TMEM229A, TMEM254, TMEM40, TMEM50A, TMEM61, TMPRSS15, TMPRSS2, TMTC2, TNFRSF11A, TNFRSF8, TNFRSF9, TNFSF13B, TNK2, TNKS1BP1, TNNI2, TPRN, TRABD2B, TRAT1, TREML4, TRPV2, TRPV3, TSPAN16, TSPO2, TTC17, TTC7B, TWF2, TXNIP, TYROBP, UBE2S, UBXN11, UNC79, UQCC1, USP29, USP53, UTRN, VANGL1
16. VCPIP1, VIL1, VMA22, VTCN1, WAS, WASF2, XIRP2, XYLT1, ZBED3, ZBTB8OS, ZDHHC2, ZDHHC22, ZNF227, ZNF337, ZNF706, ZNF839, ZNG1A, ZNG1B, ZNG1C, ZNG1E, ZNG1F